misoprostol (free acid form)
Type: synthetic organic

Targets:
- EP2 receptor [PTGER2] (agonist, full agonist; pKi 7.5; human; PMID 10634944)
- EP3 receptor [PTGER3] (agonist, full agonist; pKi 8.1; human; EP3-III isoform; PMID 10634944)
- EP4 receptor [PTGER4] (agonist, full agonist; pKi 7.6; human; PMID 10634944)